Possible Homo sapiens genes, matched automatically to the figure's text: RPE, EDA, LDHD

Caption: Example of differences in use between glycolysis and the ED pathway by representative cells in our modeled population. The ED pathway requires one-half as much enolase flux to metabolize the same amount of glucose as glycolysis, but at the cost of substrate-level ATP generation. Slow-growing cells tend to use glycolysis (A), whereas intermediate to fast-growing cells tend to use the ED pathway (B).
Paper: Heterogeneity in protein expression induces metabolic variability in a modeled Escherichia coli population. Piyush Labhsetwar, et al. Proc Natl Acad Sci U S A. 2013 Aug 20;110(34):14006-14011. PMC3752265, F5
Pathway figure: Example of differences in use between glycolysis and the ED pathway by representative cells in our modeled population
